The TMEM88 (TMEM88) Family (TC 9.B.389)
=======================================

Transporter Classification Database family. Class 9: Incompletely Characterized Transport Systems; subclass 9.B: Putative transport proteins.

The TMEM88 (TMEM88) Family The TMEM88 family consists of small proteins of about 150 aas and 2 centrally located TMSs. The dishevelled (Dvl/Dsh) protein is one of the key components in Wnt signaling and plays essential roles in regulating these pathways through protein-protein interactions. TMEM88 binds to the Dishevelled (Dvl/Dsh) protein, one of key components in Wnt signaling that plays essential roles in regulating these pathways through protein-protein interactions (Lee et al. 2010). TMEM88 attenuates the Wnt/β-catenin signaling induced by Wnt-1 ligands, and miRNA-708 acts as an oncogene contributing to tumor growth and disease progression by directly downregulating TMEM88 (Jang et al. 2012). TMEM88 also promotes triple-negative breast vancer by interacting With Dvl (Yu et al. 2015). TMEM88 mediates inflammatory cytokines secretion (Xu et al. 2018; Li et al. 2020).